A biochemical reaction

Equation:
L-Selenocystathionine + H2O <=> L-Selenocysteine + Ammonia + 2-Oxobutanoate

Compounds:
- H2O (C00001, H2O)
- Ammonia (C00014, NH3)
- 2-Oxobutanoate (C00109, C4H6O3)
- L-Selenocysteine (C05688, C3H7NO2Se)
- L-Selenocystathionine (C05699, C7H14N2O4Se)

Substrate-product pairs:
- L-Selenocysteine / L-Selenocystathionine (RC00056)
- 2-Oxobutanoate / L-Selenocystathionine (RC01209)

Name of this reaction: selenocystathionine lysteine-lyase (deaminating)
KEGG reaction R04930

Enzymes:
- cystathionine gamma-lyase (EC 4.4.1.1)

Orthologs:
- cystathionine gamma-lyase (CTH, K01758): human CTH; budding yeast CYS3

Cross-references:
- RHEA: 31154
